Disease: Leukodystrophy and cerebellar atrophy
KEGG disease H02983
Category: Congenital malformation

Leukodystrophy and cerebellar atrophy (LDCA) is a rare neurodevelopmental disorder characterized by cerebellar ataxias, developmental delay, and intellectual disability. It has been reported that mutations in LSM7 cause this disease. LSM7 encodes a subunit of the LSM complex, involved in pre-RNA maturation and mRNA degradation.

Genes
- LSM7 (LSM7 homolog, U6 small nuclear RNA and mRNA degradation associated)

Networks
- Spliceosome (nt06547)

Classification
- Human diseases in ICD-11 classification > 20 Developmental anomalies > LD90  Conditions with disorders of intellectual development as a relevant clinical feature
- Pathway-based classification of diseases > Replication, repair and transcription > nt06547  Spliceosome

Cross-references
- ICD-11: LD90.Y
- OMIM: 621191

References
- Crespin M et al. LSM7 variants involving key amino acids for LSM complex function cause a neurodevelopmental disorder with leukodystrophy and cerebellar atrophy. HGG Adv 6:100372 (2025) doi:10.1016/j.xhgg.2024.100372
- Derksen A et al. Variants in LSM7 impair LSM complexes assembly, neurodevelopment in zebrafish and may be associated with an ultra-rare neurological disease. HGG Adv 2:100034 (2021) doi:10.1016/j.xhgg.2021.100034
